Heme O biosynthesis in Staphylococcus saprophyticus subsp. saprophyticus (strain ATCC 15305 / DSM 20229 / NCIMB 8711 / NCTC 7292 / S-41)

Class: Porphyrin-containing compound metabolism

Sub-pathway: heme O from protoheme
Step 1 of 1: Protoheme IX farnesyltransferase, gene ctaB (SSP1673), UniProt Q49WP1, EC 2.5.1.141
  heme b + (2E,6E)-farnesyl diphosphate + H2O = Fe(II)-heme o + diphosphate [RHEA:28070]
  Location: Cell membrane; Multi-pass membrane protein
  Evidence for the pathway: by sequence model
